Pathway figure: Interaction of Fructose, Glucose and Polyol Pathway with uric acid and triglycerides
Paper: Fructose and Sugar: A Major Mediator of Nonalcoholic Fatty Liver Disease. Thomas Jensen, et al. J Hepatol. ;68(5):1063-1075. PMC5893377, F2
Candidate Homo sapiens genes, from OCR of the figure and alias matching: APRT, MFAP1, ATP8A2, WDTC1, IMPA1, BRAP
